Pathway figure: The potential molecular mechanisms of anti-inflammatory effects of fluoxetine through TLR4/MyD88/NFKB signaling pathway
Paper: Fluoxetine attenuates neuroinflammation in early brain injury after subarachnoid hemorrhage: a possible role for the regulation of TLR4/MyD88/NF-κB signaling pathway. Fu-yi Liu, et al. J Neuroinflammation. 2018;15:347. PMC6302437, F9
Automatic matches of the figure's words to Homo sapiens gene names (unchecked): MMP9, IL1B, TNF, TLR4, IL1A, IL6, NFKB1, MYD88

Caption: The potential molecular mechanisms of anti-inflammatory effects of fluoxetine through TLR4/MyD88/NF-κB signaling pathway
